MNXR196047: cyanidin 3-O-glucoside-3",6"-O-dimalomyltransferase

Reaction: malonyl-CoA + cyanidin 3-O-(6-O-malonyl-beta-D-glucoside) + H(+) = Cyanidin 3-O-3'',6''-O-dimalonylglucoside + CoA
Mass and charge balanced.
EC numbers: 2.3.1; 2.3.1.-

The same reaction in each source database:
- KEGG R07885: Cyanidin 3-O-(6-O-malonyl-beta-D-glucoside) + Malonyl-CoA <=> Cyanidin 3-O-3'',6''-O-dimalonylglucoside + CoA
- MetaCyc RXN-15336 (cyanidin 3-O-glucoside-3",6"-O-dimalomyltransferase): CPD-16542 + malonyl-CoA => cyanidin 3-O-(3'',6''-O-dimalonyl-beta-glucopyranoside) + coenzyme A
